L-threonine degradation via oxydo-reductase pathway in Anaeromyxobacter sp. (strain K)

Class: Amino-acid degradation

Sub-pathway: glycine from L-threonine
Step 1 of 2: L-threonine 3-dehydrogenase, gene tdh (AnaeK_1783), UniProt B4UMJ1, EC 1.1.1.103
  L-threonine + NAD(+) = (2S)-2-amino-3-oxobutanoate + NADH + H(+) [RHEA:13161]
  Cofactors: Zn(2+)
  Location: Cytoplasm
  Function: Catalyzes the NAD(+)-dependent oxidation of L-threonine to 2-amino-3-ketobutyrate.
  Evidence for the pathway: by sequence model
